Pathway: ethanol degradation
Organism: Aspergillus nidulans (strain FGSC A4 / ATCC 38163 / CBS 112.46 / NRRL 194 / M139) (Emericella nidulans)

Class: Alcohol metabolism

Sub-pathway: acetate from ethanol
Step 2 of 2: Aldehyde dehydrogenase, gene aldA, UniProt P08157, EC 1.2.1.3
  an aldehyde + NAD(+) + H2O = a carboxylate + NADH + 2 H(+) [RHEA:16185]
